Category: Diabetic Asymmetric Polyneuropathy
Organism: Homo sapiens
Source: DisGeNet, disease

Members (14):
CASP3, CAT, CHRM2, GRM5, HGF, INSR, LEPR, MME, MMP2, MMP9, NTF3, SGK1, TGFB1, TLR4